One subsystem of iECP_1309, a genome-scale metabolic model of Escherichia coli 536: 46 reactions and 24 genes.

- 1,4-alpha-D-glucan [extracellular space] -> 1,4-alpha-D-glucan [periplasm]. 1,4-alpha-D-glucan transport via diffusion (extracellular to periplasm) irreversible (EC 2.4.1.161), encoded by ECP_4254. MetaNetX MNXR94694.
- N-Acetylneuraminate [extracellular space] <-> N-Acetylneuraminate [periplasm]. N-acetylneuraminate transport via diffusion (extracellular to periplasm), encoded by ECP_4644 or ECP_0940 or ECP_2258. Rhea 28994, 28993; MetaNetX MNXR95292.
- Adenosine [extracellular space] <-> Adenosine [periplasm]. Adenosine transport via diffusion (extracellular to periplasm), encoded by ECP_0470. MetaNetX MNXR95460.
- Adenosylcobalamin [extracellular space] + H+ [periplasm] -> Adenosylcobalamin [periplasm] + H+ [cytosol]. Adenosylcobalimin transport via ton system (extermal), encoded by ECP_4183 and (ECP_1300 and ECP_3089 and ECP_3090). MetaNetX MNXR95472.
- Cobinamide [extracellular space] + H+ [periplasm] -> Cobinamide [periplasm] + H+ [cytosol]. Cobinamide transport via ton system (extermal), encoded by ECP_4183 and (ECP_1300 and ECP_3089 and ECP_3090). MetaNetX MNXR96468.
- Cob(I)alamin [extracellular space] + H+ [periplasm] -> Cob(I)alamin [periplasm] + H+ [cytosol]. Cob(1)alamin transport via ton system (extermal), encoded by ECP_4183 and (ECP_1300 and ECP_3089 and ECP_3090). MetaNetX MNXR96472.
- Chloramphenicol [periplasm] + H+ [periplasm] -> Chloramphenicol [extracellular space] + H+ [cytosol]. Chloramphenicol transport via TolC system, encoded by ECP_0524 and ECP_2482 and ECP_3127. MetaNetX MNXR96809.
- Aerobactin minus Fe3 [periplasm] + H+ [periplasm] -> Aerobactin minus Fe3 [extracellular space] + H+ [cytosol]. Aerobactin secretion (to extracellular), no gene assigned. MetaNetX MNXR95929.
- Aerobactin [extracellular space] + H+ [periplasm] -> Aerobactin [periplasm] + H+ [cytosol]. Aerobactin transport via ton system (extracellular), no gene assigned. MetaNetX MNXR95930.
- Coprogen [extracellular space] + H+ [periplasm] -> Coprogen [periplasm] + H+ [cytosol]. Coprogen transport via ton system (extracellular), encoded by ECP_1094 and (ECP_1300 and ECP_3089 and ECP_3090). MetaNetX MNXR96875.
- Deoxyadenosine [extracellular space] <-> Deoxyadenosine [periplasm]. Deoxyadenosine transport via diffusion (extracellular to periplasm), encoded by ECP_0470. MetaNetX MNXR97081.
- Cu+ [cytosol] + H+ [extracellular space] -> Cu+ [extracellular space] + H+ [cytosol]. Copper transport out via proton antiport, encoded by ECP_0603 and ECP_0604 and ECP_0605 and ECP_0606. MetaNetX MNXR96953.
- Deoxycytidine [extracellular space] <-> Deoxycytidine [periplasm]. Deoxycytidine transport via diffusion (extracellular to periplasm), encoded by ECP_0470. MetaNetX MNXR97208.
- Dodecanoate (n-C12:0) [extracellular space] -> Dodecanoate (n-C12:0) [periplasm]. Fatty acid (dodecanoate) transport via facilitated irreversible diffusion (extracellular to periplasm), encoded by ECP_2382. MetaNetX MNXR97211.
- Doxorubicin [periplasm] + H+ [periplasm] -> Doxorubicin [extracellular space] + H+ [cytosol]. Doxorubicin transport via TolC system, encoded by ECP_0524 and ECP_2482 and ECP_3127. MetaNetX MNXR97761.
- Deoxyuridine [extracellular space] <-> Deoxyuridine [periplasm]. Deoxyuridine transport via diffusion (extracellular to periplasm), encoded by ECP_0470. MetaNetX MNXR97819.
- Generic ferrioxamine-Fe-III [extracellular space] + H+ [periplasm] -> Generic ferrioxamine-Fe-III [periplasm] + H+ [cytosol]. Ferroxamine transport via ton system (extracellular), encoded by ECP_0160 and (ECP_1300 and ECP_3089 and ECP_3090). MetaNetX MNXR143102.
- Fusidic acid [periplasm] + H+ [periplasm] -> Fusidic acid [extracellular space] + H+ [cytosol]. Fusidic acid transport via TolC system, encoded by ECP_0524 and ECP_2482 and ECP_3127. MetaNetX MNXR99718.
- D-Glucose [extracellular space] -> D-Glucose [periplasm]. Glucose transport via diffusion (extracellular to periplasm), encoded by ECP_4254. MetaNetX MNXR100188.
- Ferric 2,3-dihydroxybenzoylserine [extracellular space] + H+ [periplasm] -> Ferric 2,3-dihydroxybenzoylserine [periplasm] + H+ [cytosol]. Ferric 2,3-dihydroxybenzoylserine transport via ton system (extracellular), encoded by (ECP_0819 and (ECP_1300 and ECP_3089 and ECP_3090)) or (ECP_2195 and (ECP_1300 and ECP_3089 and ECP_3090)). MetaNetX MNXR99512.
- Guanine [extracellular space] <-> Guanine [periplasm]. Guanine transport via diffusion (extracellular to periplasm), encoded by ECP_0470. MetaNetX MNXR100465.
- Fe(III)hydroxamate [extracellular space] + H+ [periplasm] -> Fe(III)hydroxamate [periplasm] + H+ [cytosol]. Fe(III)hydroxamine transport via ton system (extracellular), encoded by ECP_0160 and (ECP_1300 and ECP_3089 and ECP_3090). MetaNetX MNXR99521.
- Hexadecanoate (n-C16:0) [extracellular space] -> Hexadecanoate (n-C16:0) [periplasm]. Hexadecanoate transport via facilitated irreversible diffusion (extracellular to periplasm), encoded by ECP_2382. Rhea 45257, 45256; MetaNetX MNXR99101.
- Hexadecenoate (n-C16:1) [extracellular space] -> Hexadecenoate (n-C16:1) [periplasm]. Hexadecenoate transport via facilitated irreversible diffusion (extracellular to periplasm), encoded by ECP_2382. MetaNetX MNXR99102.
- Ferrichrome [extracellular space] + H+ [periplasm] -> Ferrichrome [periplasm] + H+ [cytosol]. Ferrichrome transport via ton system (extracellular), encoded by ECP_0160 and (ECP_1300 and ECP_3089 and ECP_3090). MetaNetX MNXR99537.
- Inosine [extracellular space] <-> Inosine [periplasm]. Inosine transport via diffusion (extracellular to periplasm), encoded by ECP_0470. MetaNetX MNXR100849.
- Fe-enterobactin [extracellular space] + H+ [periplasm] -> Fe-enterobactin [periplasm] + H+ [cytosol]. Fe-enterobactin transport via ton system (extracellular), encoded by ECP_0615 and (ECP_1300 and ECP_3089 and ECP_3090). MetaNetX MNXR99549.
- Maltohexaose [extracellular space] -> Maltohexaose [periplasm]. Maltohexaose transport via diffusion (extracellular to periplasm) irreversible, encoded by ECP_4254. MetaNetX MNXR101354.
- Maltopentaose [extracellular space] -> Maltopentaose [periplasm]. MaltopentaoseMaltotriose transport via diffusion (extracellular to periplasm) irreversible, encoded by ECP_4254. MetaNetX MNXR101356.
- Maltotriose [extracellular space] -> Maltotriose [periplasm]. Maltotriose transport via diffusion (extracellular to periplasm) irreversible, encoded by ECP_4254. MetaNetX MNXR101359.
- Maltotetraose [extracellular space] -> Maltotetraose [periplasm]. MaltotetraoseMaltotriose transport via diffusion (extracellular to periplasm) irreversible, encoded by ECP_4254. MetaNetX MNXR101361.
- Maltose [extracellular space] -> Maltose [periplasm]. MaltoseMaltotriose transport via diffusion (extracellular to periplasm) irreversible, encoded by ECP_4254. Rhea 33173, 33172; MetaNetX MNXR101364.
- H+ [periplasm] + Minocycline [periplasm] -> H+ [cytosol] + Minocycline [extracellular space]. Minocycline transport via TolC system, encoded by ECP_0524 and ECP_2482 and ECP_3127. MetaNetX MNXR101583.
- Myo-Inositol hexakisphosphate [extracellular space] -> Myo-Inositol hexakisphosphate [periplasm]. Myo-inositol phosphate transport via diffusion (extracellular to periplasm), no gene assigned. MetaNetX MNXR101585.
- Octadecanoate (n-C18:0) [extracellular space] -> Octadecanoate (n-C18:0) [periplasm]. Octadecanoate transport via facilitated irreversible diffusion (extracellular to periplasm), encoded by ECP_2382. Rhea 39807, 39808; MetaNetX MNXR99109.
- Octadecenoate (n-C18:1) [extracellular space] -> Octadecenoate (n-C18:1) [periplasm]. Octadecenoate (n-C18:1) transport via facilitated irreversible diffusion (extracellular to periplasm), encoded by ECP_2382. Rhea 33658, 33655; MetaNetX MNXR99110.
- Protoheme [periplasm] -> Protoheme [extracellular space]. Protoheme transport irreversible out via diffusion (periplasm to extracellular), no gene assigned. MetaNetX MNXR102625.
- Tetradecanoate (n-C14:0) [extracellular space] -> Tetradecanoate (n-C14:0) [periplasm]. Tetradecanoate transport via facilitated irreversible diffusion (extracellular to periplasm), encoded by ECP_2382. MetaNetX MNXR99092.
- Tetradecenoate (n-C14:1) [extracellular space] -> Tetradecenoate (n-C14:1) [periplasm]. Tetradecenoate transport via facilitated irreversible diffusion (extracellular to periplasm), encoded by ECP_2382. MetaNetX MNXR99096.
- H+ [periplasm] + Tetracycline [periplasm] -> H+ [cytosol] + Tetracycline [extracellular space]. Tetracycline transport via TolC system, encoded by ECP_0524 and ECP_2482 and ECP_3127. MetaNetX MNXR104977.
- Uridine [extracellular space] <-> Uridine [periplasm]. Uridine transport via diffusion (extracellular to periplasm), encoded by ECP_0470. MetaNetX MNXR105165.
- 4-Hydroxyphenylacetate [extracellular space] <-> 4-Hydroxyphenylacetate [periplasm]. 4-hydroxyphenylacetate transport via diffusion (extracellular to periplasm), encoded by ECP_0270 or ECP_0940 or ECP_1402 or ECP_2258. MetaNetX MNXR95054.
- Novobiocin [extracellular space] <-> Novobiocin [periplasm]. Novobiocin transport via diffusion (extracellular to periplasm), spontaneous (no gene). Rhea 35178, 35176; MetaNetX MNXR102008.
- H+ [periplasm] + Novobiocin [periplasm] -> H+ [cytosol] + Novobiocin [extracellular space]. Novobiocin transport via TolC system, encoded by ECP_0524 and ECP_2482 and ECP_3127. MetaNetX MNXR102009.
- Rifampin [extracellular space] <-> Rifampin [periplasm]. Rifampin transport via diffusion (extracellular to periplasm), spontaneous (no gene). Rhea 35234, 35231; MetaNetX MNXR104014.
- H+ [periplasm] + Rifampin [periplasm] -> H+ [cytosol] + Rifampin [extracellular space]. Rifampin transport via TolC system, encoded by ECP_0524 and ECP_2482 and ECP_3127. MetaNetX MNXR104015.

Genes: ECP_4254, ECP_4644, ECP_0940, ECP_2258, ECP_0470, ECP_4183, ECP_1300, ECP_3089, ECP_3090, ECP_0524, ECP_2482, ECP_3127, ECP_1094, ECP_0603, ECP_0604, ECP_0605, ECP_0606, ECP_2382, ECP_0160, ECP_0819, ECP_2195, ECP_0615, ECP_0270, ECP_1402

Subsystem: Transport, Outer Membrane